Adegrapepimut-S (USAN)
KEGG drug D11057
Also called: Adegramotide (INN)

Properties:
Formula: C87H123N19O24
Exact mass: 1817.8988
Mol weight: 1819.02
Type: Peptide
Sequence: Trp Ala Pro Val Leu Asp Phe Ala Pro Pro Gly Ala Ser Ala Tyr Gly Ser Leu

Efficacy:
Antineoplastic

Targets:
WT1 (WT33)

Pathways of the targets:
Transcriptional misregulation in cancer (hsa05202)

Classification:
Target-based classification of drugs > Not elsewhere classified > Genetic information processing > Transcription factor > WT1 (WT33)

Comment:
human Wilms tumor protein (WT33)-(34-51)-peptide

Cross-references:
CAS: 1252802-98-4
PubChem: 363669770
